Progeria-associated lipodystrophy
Organism: Homo sapiens. WikiPathways WP5103.
Classified as: disease pathway; progeria; lipodystrophy; Werner syndrome

Progeroid syndromes are a group of diseases that cause premature aging in the affected. In this pathway, the progeroid diseases, which also show lipodystrophy in the affected, are in red and linked to these are the genes that are mutated for these diseases. These genes are specifically linked to lipodystrophy.

Steps of the pathway (the order is not curated; it follows the arrows of the diagram):
1. WRN leads to Werner syndrome (PMID 29989768, 28476236)
2. WRN leads to RECQL (PMID 26993153)
3. Werner syndrome leads to Progeria Associated Lipodystrophy
4. RECQL leads to DNA replication and repair (PMID 26993153)
5. LMNA leads to non-matured Lamin A (PMID 29989768, 30742913)
6. LMNA is converted to Prelamin-A/C (LMNA):CAAX complex (PMID 17660942, 19956441)
7. non-matured Lamin A leads to Mandibuloacral dysplasia (PMID 29989768, 18796515, 28476236)
8. non-matured Lamin A leads to Hutchinson-Gilford Progeria Syndrome (PMID 29989768, 18796515, 28476236)
9. Mandibuloacral dysplasia leads to Progeria Associated Lipodystrophy
10. Hutchinson-Gilford Progeria Syndrome leads to Progeria Associated Lipodystrophy
11. Prelamin-A/C (LMNA):CAAX complex is converted to Farnesyl:Prelamin-A/C (LMNA):CAAX complex (catalysed by FNTA; PMID 17660942)
12. Farnesyl:Prelamin-A/C (LMNA):CAAX complex + ZMPSTE24 is converted to Prelamin-A/C (LMNA):Farnesyl-L-cysteine complex (PMID 17660942)
13. Prelamin-A/C (LMNA):Farnesyl-L-cysteine complex is converted to Prelamin-A/C (LMNA):Farnesyl-L-cysteine complex (catalysed by ICMT; PMID 17660942)
14. Prelamin-A/C (LMNA):Farnesyl-L-cysteine complex is converted to Farnesyl-L-cysteine (PMID 17660942)
15. Prelamin-A/C (LMNA):Farnesyl-L-cysteine complex + ZMPSTE24 is converted to Lamin A (LMNA) (PMID 17660942)
16. Lamin A (LMNA) binds Lamin A (LMNA):Lamin B2 (LMNB2):Lamin B1 (LMNB1) complex (PMID 21639948)
17. Lamin A (LMNA):Lamin B2 (LMNB2):Lamin B1 (LMNB1) complex leads to Nuclear Lamina (PMID 21639948)
18. Nuclear Lamina leads to DNA replication RNA transcription Cell cycle regulation Mehcanical support etc. (PMID 12921235)
19. KCNJ6 leads to Keppen-Lubinsky syndrome (PMID 29989768, 28476236)
20. KCNJ6 binds GPCR (FFAR3) (PMID 25620207)
21. KCNJ6 leads to K+ influx (PMID 25620207)
22. Keppen-Lubinsky syndrome leads to Progeria Associated Lipodystrophy
23. K+ influx leads to Insulin (uncertain if insulin is regulated by the potassium channels; PMID 7796919)
24. SPRTN leads to Progeroid features-hepatocellular carcinoma predisposition syndrome (PMID 29989768, 28476236)
25. SPRTN inhibits DPC (MUCL3) (PMID 27871366)
26. Progeroid features-hepatocellular carcinoma predisposition syndrome leads to Progeria Associated Lipodystrophy
27. DPC (MUCL3) inhibits POLD1 (PMID 27871366)
28. POLD1 leads to MDP syndrome (PMID 29989768, 28476236)
29. POLD1 leads to DNA replication and repair (PMID 27320729)
30. MDP syndrome leads to Progeria Associated Lipodystrophy
31. FBN1 leads to Marfan syndrome (PMID 29989768, 28476236)
32. FBN1 leads to Asprosin (FBN1) (PMID 32153505)
33. FBN1 leads to Fibrillin-1 (FBN1) (PMID 32439107, 27437668)
34. Marfan syndrome leads to Progeria Associated Lipodystrophy
35. Asprosin (FBN1) leads to Glucose homeostasis (PMID 32153505)
36. Fibrillin-1 (FBN1) leads to Structural support in conncective tissue (PMID 32439107, 27437668)
37. Fibrillin-1 (FBN1) binds TGFB1 (PMID 32439107, 29381406)
38. TGFB1 is converted to SMAD3:SMAD2 complex (PMID 32439107, 29381406)
39. SMAD3:SMAD2 complex is converted to SMAD3:SMAD2:SMAD4 complex (PMID 32439107, 29381406)
40. SMAD3:SMAD2:SMAD4 complex leads to Growth arrest Apoptosis Cell migration etc. (PMID 25727005)
41. PPARG -> BANF1 (transcription/translation) (PMID 30742913)
42. BANF1 leads to Nestor-Guillermo progeria syndrome (PMID 29989768, 28476236)
43. BANF1 binds PARP1 (stimulated by Oxidative lesions; PMID 31796734)
44. Nestor-Guillermo progeria syndrome leads to Progeria Associated Lipodystrophy
45. PARP1 is converted to BANF1:PARP1 complex (PMID 31796734)
46. BANF1:PARP1 complex leads to DNA damage repair (PMID 31796734)
47. DNA damage repair inhibits Oxidative lesions (PMID 31796734)
48. ZMPSTE24 leads to non-matured Lamin A (PMID 29989768)
49. SMAD4 binds SMAD3:SMAD2 complex (PMID 32439107, 29381406)
50. LMNB1:LMNB2 complex binds Lamin A (LMNA):Lamin B2 (LMNB2):Lamin B1 (LMNB1) complex

Gene products (22): TGFB1, PPARG, RECQL, SMAD4, SMAD3, SMAD2, PARP1, LMNA, FBN1, MUCL3, BANF1, SPRTN, POLD1, KCNJ6, FFAR3, WRN, INS, LMNB1, LMNB2, ZMPSTE24, FNTA, ICMT

Small molecules: Farnesyl (CHEBI:86019), CAAX (CHEBI:15356), Farnesyl-L-cysteine (CHEBI:86019)

Diagram labels: Legend; Mutations; Methylatioin; Metabolite; Gene/protein; Progeria disease
Notes on components:
- DPC (MUCL3): DNA-protein cross-links
References:
- Coelho SG et al. (2020) Marfan syndrome revisited: From genetics to the clinic. Rev Port Cardiol. PMID 32439107
- Zhang YG et al. (2018) Infection with enteric pathogens Salmonella typhimurium and Citrobacter rodentium modulate TGF-beta/Smad signaling pathways in the intestine. Gut Microbes. PMID 29381406
- Broekema MF et al. (2019) Gene-gene and gene-environment interactions in lipodystrophy: Lessons learned from natural PPARγ mutants. Biochim Biophys Acta Mol Cell Biol Lipids. PMID 30742913
- Masotti A et al. (2015) Keppen-Lubinsky syndrome is caused by mutations in the inwardly rectifying K+ channel encoded by KCNJ6. Am J Hum Genet. PMID 25620207
- Sakai LY et al. (2016) FBN1: The disease-causing gene for Marfan syndrome and other genetic disorders. Gene. PMID 27437668
- Yuan M et al. (2020) Asprosin: A Novel Player in Metabolic Diseases. Front Endocrinol (Lausanne). PMID 32153505
- Bolderson E et al. (2019) Barrier-to-autointegration factor 1 (Banf1) regulates poly [ADP-ribose] polymerase 1 (PARP1) activity following oxidative DNA damage. Nat Commun. PMID 31796734
- Sakura H et al. (1995) Characterization and variation of ahuman inwardly-rectifying-K-channel gene (KCNJ6): a putative ATP-sensitive K-channel subunit. FEBS Lett. PMID 7796919
- Vaz B et al. (2016) Metalloprotease SPRTN/DVC1 Orchestrates Replication-Coupled DNA-Protein Crosslink Repair. Mol Cell. PMID 27871366
- Oshima J et al. (2017) Werner syndrome: Clinical features, pathogenesis and potential therapeutic interventions. Ageing Res Rev. PMID 26993153
- Cox LS et al. (2007) From old organisms to new molecules: integrative biology and therapeutic targets in accelerated human ageing. Cell Mol Life Sci. PMID 17660942
- Gao J et al. (2009) CAAX-box protein, prenylation process and carcinogenesis. Am J Transl Res. PMID 19956441
- Dittmer TA et al. (2011) The lamin protein family. Genome Biol. PMID 21639948
- Thien A et al. (2015) TSC1 activates TGF-β-Smad2/3 signaling in growth arrest and epithelial-to-mesenchymal transition. Dev Cell. PMID 25727005
- Akinci B et al. (2000) Lipodystrophy Syndromes: Presentation and Treatment . PMID 29989768
- Agarwal AK et al. (2008) Severe mandibuloacral dysplasia-associated lipodystrophy and progeria in a young girl with a novel homozygous Arg527Cys LMNA mutation. J Clin Endocrinol Metab. PMID 18796515
- Lightbourne M et al. (2017) Genetics of Lipodystrophy. Endocrinol Metab Clin North Am. PMID 28476236
- Nicolas E et al. (2016) POLD1: Central mediator of DNA replication and repair, and implication in cancer and other pathologies. Gene. PMID 27320729
- Gruenbaum Y et al. (2003) The nuclear lamina and its functions in the nucleus. Int Rev Cytol. PMID 12921235